Causal activity model. Organism: Mus musculus.

1. activity of Ckap5 [mutant phenotype: PMID 28063167]
   is causally upstream of or within locomotory behavior [mutant phenotype: PMID 28063167]
2. activity of Ckap5 [mutant phenotype: PMID 28063167]
   is causally upstream of or within step 3 (central nervous system myelin formation) [mutant phenotype: PMID 28063167]
3. central nervous system myelin formation
   occurs in: optic nerve [PMID 28063167]
4. activity of Ckap5 [mutant phenotype: PMID 28063167]
   is causally upstream of or within step 5 (mRNA localization resulting in post-transcriptional regulation of gene expression) [mutant phenotype: PMID 28063167]
5. mRNA localization resulting in post-transcriptional regulation of gene expression
   occurs in: cerebellum [PMID 28063167]; oligodendrocyte [PMID 28063167]
6. activity of Ckap5 [mutant phenotype: PMID 28063167]
   is causally upstream of or within step 7 (mRNA localization resulting in post-transcriptional regulation of gene expression) [mutant phenotype: PMID 28063167]
7. mRNA localization resulting in post-transcriptional regulation of gene expression
   occurs in: oligodendrocyte [PMID 28063167]; spinal cord [PMID 28063167]
8. activity of Ckap5 [mutant phenotype: PMID 28063167]
   is causally upstream of or within step 9 (central nervous system myelin formation) [mutant phenotype: PMID 28063167]
9. central nervous system myelin formation
   occurs in: sciatic nerve [PMID 28063167]
10. activity of Ckap5 [mutant phenotype: PMID 28063167]
   is causally upstream of or within step 11 (central nervous system myelin formation) [mutant phenotype: PMID 28063167]
11. central nervous system myelin formation
   occurs in: cerebellum [PMID 28063167]
12. activity of Ckap5 [mutant phenotype: PMID 28063167]
   is causally upstream of or within step 13 (central nervous system myelin formation) [mutant phenotype: PMID 28063167]
13. central nervous system myelin formation
   occurs in: corpus callosum [PMID 28063167]
14. activity of Ckap5 [mutant phenotype: PMID 28063167]
   is causally upstream of or within step 15 (central nervous system myelin formation) [mutant phenotype: PMID 28063167]
15. central nervous system myelin formation
   occurs in: spinal cord [PMID 28063167]

Gene products: Ckap5

Model: PMID:28063167_LN_enabled by Ckap5 Mmus